Reaction: H+ + NADPH + Iodonitrotetrazolium <-> NADP+ + Reduced iodonitrotetrazolium (SABIO-RK)

Azospirillum brasilense: glutamate synthase (NADPH) (EC 1.4.1.13), gltD (Q05756). Source: Glutamate synthase: identification of the NADPH-binding site by site-directed mutagenesis (PMID 10651638).
  - H+ + NADPH + Iodonitrotetrazolium => NADP+ + Reduced iodonitrotetrazolium
  - Iodonitrotetrazolium + H+ + NADPH => Reduced iodonitrotetrazolium + NADP+; inhibited by NADP+
  - NADPH + H+ + Iodonitrotetrazolium => Reduced iodonitrotetrazolium + NADP+; inhibited by 3-Aminopyridine adenine dinucleotide phosphate
  - NADPH + H+ + Iodonitrotetrazolium => Reduced iodonitrotetrazolium + NADP+; inhibited by 3-Aminopyridine adenine dinucleotide phosphate; rate law Competitive inhibition; recombinant; pH 7.5, 25 °C; concentration(3-Aminopyridine adenine dinucleotide phosphate) 0 to 0.00012 M, Ki(3-Aminopyridine adenine dinucleotide phosphate) 1.12e-05 ± 5e-06 M, concentration(NADPH) 3e-05 to 0.0001 M, concentration(Iodonitrotetrazolium) 0.0005 M
  - Iodonitrotetrazolium + H+ + NADPH => NADP+ + Reduced iodonitrotetrazolium; inhibited by ADPribose 2'-phosphate
  - Iodonitrotetrazolium + H+ + NADPH => Reduced iodonitrotetrazolium + NADP+; inhibited by ADPribose 2'-phosphate; rate law Competitive inhibition; recombinant; pH 7.5, 25 °C; Ki(ADPribose 2'-phosphate) 2.27e-05 ± 6.8e-06 M, concentration(Iodonitrotetrazolium) 0.0005 M, concentration(NADPH) 9e-06 to 0.0001 M, concentration(ADPribose 2'-phosphate) 0 to 0.0001 M
Plasmodium falciparum: ferredoxin---NADP+ reductase (EC 1.18.1.2).
  - H+ + NADPH + Iodonitrotetrazolium => Reduced iodonitrotetrazolium + NADP+; rate law Competitive inhibition; recombinant; pH 9, 25 °C; Ki(Adenosine 2',5'-bisphosphate) 0.000134 ± 1.4e-05 M, Km(NADPH) 0.000232 ± 1.5e-05 M
  - Iodonitrotetrazolium + NADPH + H+ => Reduced iodonitrotetrazolium + NADP+; rate law Ping Pong Bi Bi; recombinant; pH 9, 25 °C; Km(Iodonitrotetrazolium) 9.5e-05 ± 9e-06 M, kcat/Km(NADPH) 5e+05 ± 5e+04 M^-1 s^-1, Km(NADPH) 0.00035 ± 3e-05 M, kcat/Km(Iodonitrotetrazolium) 2e+06 ± 2e+05 M^-1 s^-1, kcat 180 ± 11 s^-1
Spinacia oleracea: ferredoxin---NADP+ reductase (EC 1.18.1.2), PETH (P00455), PETF (P00221). Source: A cross-linked complex between ferredoxin and ferredoxin-NADP+ reductase (PMID 6725248).
  - NADPH + Iodonitrotetrazolium + H+ => NADP+ + Reduced iodonitrotetrazolium; tissue leaf; pH 9; Km(NADPH) 0.000123 M, Km(Iodonitrotetrazolium) 5.8e-05 M
Zea mays: ferredoxin---NADP+ reductase (EC 1.18.1.2), Q41736. Source: Biochemical and crystallographic characterization of ferredoxin-NADP(+) reductase from nonphotosynthetic tissues (PMID 11724563).
  - NADPH + Iodonitrotetrazolium + H+ => Reduced iodonitrotetrazolium + NADP+; tissue root; cofactor FAD; recombinant; pH 9, 25 °C; kcat/Km(NADPH) 1.4e+07 ± 6e+06 M^-1 s^-1, kcat 140 ± 20 s^-1, Km(NADPH) 1e-05 ± 4e-06 M
  - NADPH + Iodonitrotetrazolium + H+ => NADP+ + Reduced iodonitrotetrazolium; tissue root; cofactor FAD; recombinant; pH 9, 25 °C; kcat/Km(Iodonitrotetrazolium) 7.5e+05 ± 1e+05 M^-1 s^-1, Km(Iodonitrotetrazolium) 0.000185 ± 2.5e-05 M, kcat 140 ± 20 s^-1